Regulator: BDNF
Type: protein
Organism: Homo sapiens
Identifier: P23560
Protein name: Neurotrophic factor BDNF precursor form

Targets:
BDNF up-regulates Synaptic_plasticity (phenotype) (indirect). PMID 32603820
BDNF up-regulates NTRK2 by binding. PMID 7679912